Relations of Homo sapiens TPMT in KEGG, through Pathway Commons
The pairs below are inferred automatically from reactions and complexes. Any citations are for those, not for the pair itself.

TPMT catalyses a step that follows the step catalysed by AMD1; ASMT; BHMT; COMT; COQ3; COQ5; CPOX; GAMT; GNMT; INMT; MAT2B [PMID 657528, 2585022, 2758725, 4304985, 7682415, 8316220 and 18 more]; NNMT; PEMT.
TPMT catalyses a step that precedes the step catalysed by ASMT; BHMT; COMT; COQ3; COQ5; GAMT; GNMT; INMT; NNMT; PEMT.